cinchonine
Homo sapiens, Comparative Toxicogenomics Database, MeSH C010086

Cinchonine analog results in decreased expression of protein:
- ABCB1 (PMID 20196146)

Cinchonine results in decreased expression of protein:
- ABCB1 (PMID 20196146)

Cinchonine results in decreased activity of protein:
- KCNH2 (PMID 28551711)

Interactions in context:
- cinchonine analog inhibits the reaction [ABCB1 protein results in decreased susceptibility to Docetaxel] (PMID 20196146)
- cinchonine analog inhibits the reaction [ABCB1 protein results in decreased susceptibility to Paclitaxel] (PMID 20196146)
- cinchonine inhibits the reaction [ABCB1 protein results in decreased susceptibility to Docetaxel] (PMID 20196146)
- cinchonine inhibits the reaction [ABCB1 protein results in decreased susceptibility to Paclitaxel] (PMID 20196146)
- cinchonine inhibits the reaction [SLC47A1 protein results in increased uptake of 1-Methyl-4-phenylpyridinium] (PMID 22419765)
- cinchonine inhibits the reaction [SLC47A2 protein results in increased uptake of 1-Methyl-4-phenylpyridinium] (PMID 22419765)
